Buthionine Sulfoximine (part 2 of 3)
Mus musculus, Comparative Toxicogenomics Database, MeSH D019328

- [Methimazole co-treated with Buthionine Sulfoximine] results in decreased expression of MIR1948 mRNA (PMID 27421576)
- [Methimazole co-treated with Buthionine Sulfoximine] results in increased expression of MIR19A mRNA (PMID 27421576)
- [Methimazole co-treated with Buthionine Sulfoximine] results in increased expression of MIR200A mRNA (PMID 27421576)
- [Buthionine Sulfoximine co-treated with Atorvastatin co-treated with Ciprofloxacin] results in increased expression of MIR206 mRNA (PMID 29679711)
- [Buthionine Sulfoximine co-treated with Lovastatin co-treated with Gemfibrozil] results in increased expression of MIR206 mRNA (PMID 30853469)
- [Pioglitazone co-treated with Buthionine Sulfoximine] results in increased expression of MIR206 mRNA (PMID 28263783)
- [Methimazole co-treated with Buthionine Sulfoximine] results in increased expression of MIR20B mRNA (PMID 27421576)
- [Methimazole co-treated with Buthionine Sulfoximine] results in increased expression of MIR210 mRNA (PMID 27421576)
- [Methimazole co-treated with Buthionine Sulfoximine] results in increased expression of MIR211 mRNA (PMID 27421576)
- [Methimazole co-treated with Buthionine Sulfoximine] results in decreased expression of MIR224 mRNA (PMID 27421576)
- [Methimazole co-treated with Buthionine Sulfoximine] results in increased expression of MIR292 mRNA (PMID 27421576)
- [Methimazole co-treated with Buthionine Sulfoximine] results in decreased expression of MIR295 mRNA (PMID 27421576)
- [Methimazole co-treated with Buthionine Sulfoximine] results in increased expression of MIR295 mRNA (PMID 27421576)
- [Methimazole co-treated with Buthionine Sulfoximine] results in increased expression of MIR29B-1 mRNA (PMID 27421576)
- [Methimazole co-treated with Buthionine Sulfoximine] results in increased expression of MIR29C mRNA (PMID 27421576)
- [Methimazole co-treated with Buthionine Sulfoximine] results in decreased expression of MIR322 mRNA (PMID 27421576)
- [Methimazole co-treated with Buthionine Sulfoximine] results in increased expression of MIR322 mRNA (PMID 27421576)
- [Methimazole co-treated with Buthionine Sulfoximine] results in decreased expression of MIR324 mRNA (PMID 27421576)
- [Methimazole co-treated with Buthionine Sulfoximine] results in increased expression of MIR328 mRNA (PMID 27421576)
- [Methimazole co-treated with Buthionine Sulfoximine] results in increased expression of MIR337 mRNA (PMID 27421576)
- [Methimazole co-treated with Buthionine Sulfoximine] results in decreased expression of MIR338 mRNA (PMID 27421576)
- [Methimazole co-treated with Buthionine Sulfoximine] results in increased expression of MIR339 mRNA (PMID 27421576)
- [Methimazole co-treated with Buthionine Sulfoximine] results in increased expression of MIR34B mRNA (PMID 27421576)
- [Methimazole co-treated with Buthionine Sulfoximine] results in increased expression of MIR350 mRNA (PMID 27421576)
- [Methimazole co-treated with Buthionine Sulfoximine] results in increased expression of MIR361 mRNA (PMID 27421576)
- [Methimazole co-treated with Buthionine Sulfoximine] results in increased expression of MIR362 mRNA (PMID 27421576)
- [Methimazole co-treated with Buthionine Sulfoximine] results in decreased expression of MIR375 mRNA (PMID 27421576)
- [Methimazole co-treated with Buthionine Sulfoximine] results in decreased expression of MIR410 mRNA (PMID 27421576)
- [Methimazole co-treated with Buthionine Sulfoximine] results in decreased expression of MIR449A mRNA (PMID 27421576)
- [Methimazole co-treated with Buthionine Sulfoximine] results in increased expression of MIR449A mRNA (PMID 27421576)
- [Methimazole co-treated with Buthionine Sulfoximine] results in increased expression of MIR450A1 mRNA (PMID 27421576)
- [Methimazole co-treated with Buthionine Sulfoximine] results in increased expression of MIR455 mRNA (PMID 27421576)
- [Methimazole co-treated with Buthionine Sulfoximine] results in decreased expression of MIR511 mRNA (PMID 27421576)
- [Methimazole co-treated with Buthionine Sulfoximine] results in increased expression of MIR669N mRNA (PMID 27421576)
- [Methimazole co-treated with Buthionine Sulfoximine] results in decreased expression of MIR671 mRNA (PMID 27421576)
- [Methimazole co-treated with Buthionine Sulfoximine] results in increased expression of MIR672 mRNA (PMID 27421576)
- [Methimazole co-treated with Buthionine Sulfoximine] results in decreased expression of MIR674 mRNA (PMID 27421576)
- [Methimazole co-treated with Buthionine Sulfoximine] results in increased expression of MIR674 mRNA (PMID 27421576)
- [Methimazole co-treated with Buthionine Sulfoximine] results in increased expression of MIR706 mRNA (PMID 27421576)
- [Methimazole co-treated with Buthionine Sulfoximine] results in increased expression of MIR741 mRNA (PMID 27421576)
- [Methimazole co-treated with Buthionine Sulfoximine] results in increased expression of MIR744 mRNA (PMID 27421576)
- [Methimazole co-treated with Buthionine Sulfoximine] results in increased expression of MIR872 mRNA (PMID 27421576)
- [Methimazole co-treated with Buthionine Sulfoximine] results in increased expression of MIR881 mRNA (PMID 27421576)
- [Methimazole co-treated with Buthionine Sulfoximine] results in decreased expression of MIR99A mRNA (PMID 27421576)
- Buthionine Sulfoximine promotes the reaction [Copper results in increased activity of MT1 promoter] (PMID 14576086)
- Buthionine Sulfoximine promotes the reaction [Paraquat results in increased expression of MT1 mRNA] (PMID 8966720)
- Dactinomycin inhibits the reaction [Buthionine Sulfoximine promotes the reaction [Paraquat results in increased expression of MT1 mRNA]] (PMID 8966720)
- [Buthionine Sulfoximine co-treated with Gefitinib] results in increased expression of MT2 mRNA (PMID 32741899)
- MTF1 results in decreased susceptibility to Buthionine Sulfoximine (PMID 16221973)
- MTF1 results in decreased susceptibility to [Buthionine Sulfoximine co-treated with cadmium sulfate] (PMID 16221973)
- [6-formylindolo(3,2-b)carbazole co-treated with Buthionine Sulfoximine] results in increased expression of NFE2L2 mRNA (PMID 34036678)
- Buthionine Sulfoximine affects the localization of and results in increased activity of NFE2L2 protein (PMID 18785192)
- Buthionine Sulfoximine affects the reaction [[NFE2L2 affects the susceptibility to sulforaphane] which affects the susceptibility to Acrolein] (PMID 19303893)
- Buthionine Sulfoximine affects the reaction [[NFE2L2 affects the susceptibility to sulforaphane] which affects the susceptibility to Chlorambucil] (PMID 19303893)
- Buthionine Sulfoximine inhibits the reaction [Dextromethorphan results in increased activity of NFE2L2 protein] (PMID 34740715)
- Buthionine Sulfoximine inhibits the reaction [Hypochlorous Acid results in increased expression of NFE2L2 mRNA] (PMID 17980396)
- Buthionine Sulfoximine inhibits the reaction [NFE2L2 protein promotes the reaction [sulforaphane results in decreased susceptibility to Acrolein]] (PMID 20932822)
- Buthionine Sulfoximine inhibits the reaction [NFE2L2 protein promotes the reaction [sulforaphane results in decreased susceptibility to Chlorambucil]] (PMID 20932822)
- Buthionine Sulfoximine inhibits the reaction [NFE2L2 protein promotes the reaction [sulforaphane results in decreased susceptibility to cumene hydroperoxide]] (PMID 20932822)
- NGF protein affects the reaction [Buthionine Sulfoximine results in increased expression of NFKBIA mRNA] (PMID 23472850)
- Acetylcysteine inhibits the reaction [Buthionine Sulfoximine results in increased expression of NGF mRNA] (PMID 23472850)
- NGF protein affects the reaction [Buthionine Sulfoximine results in increased expression of TXN1 mRNA] (PMID 23472850)
- NGF protein affects the reaction [Buthionine Sulfoximine results in increased phosphorylation of and results in increased activity of NTRK1 protein] (PMID 23472850)
- NGF protein affects the susceptibility to Buthionine Sulfoximine (PMID 23472850)
- [Phenytoin co-treated with Buthionine Sulfoximine] results in increased expression of NLRP3 mRNA (PMID 23986454)
- Buthionine Sulfoximine promotes the reaction [Trioxsalen analog results in decreased expression of NOS2 mRNA] (PMID 16259964)
- [Buthionine Sulfoximine co-treated with chromium trioxide] results in increased activity of NQO1 protein (PMID 16274885)
- [Buthionine Sulfoximine co-treated with chromium trioxide] results in increased expression of NQO1 mRNA (PMID 16274885)
- Buthionine Sulfoximine inhibits the reaction [chromium trioxide inhibits the reaction [Tetrachlorodibenzodioxin results in increased activity of NQO1 protein]] (PMID 16274885)
- Buthionine Sulfoximine inhibits the reaction [sodium arsenite promotes the reaction [Tetrachlorodibenzodioxin results in increased activity of NQO1 protein]] (PMID 16274885)
- Buthionine Sulfoximine inhibits the reaction [sodium arsenite results in increased activity of NQO1 protein] (PMID 16274885)
- Buthionine Sulfoximine promotes the reaction [Arsenic Trioxide promotes the reaction [Tetrachlorodibenzodioxin results in increased expression of NQO1 mRNA]] (PMID 16274885)
- Buthionine Sulfoximine promotes the reaction [[Benzene co-treated with Toluene] results in increased activity of NQO1 protein] (PMID 20079720)
- Buthionine Sulfoximine promotes the reaction [Benzene results in increased activity of NQO1 protein] (PMID 20079720)
- Buthionine Sulfoximine promotes the reaction [Cadmium Chloride promotes the reaction [Tetrachlorodibenzodioxin results in increased expression of NQO1 mRNA]] (PMID 16274885)
- Buthionine Sulfoximine promotes the reaction [Cadmium Chloride results in increased activity of NQO1 protein] (PMID 16274885)
- Buthionine Sulfoximine promotes the reaction [Cadmium Chloride results in increased expression of NQO1 mRNA] (PMID 16274885)
- Buthionine Sulfoximine promotes the reaction [Copper results in increased expression of NQO1 mRNA] (PMID 18752316)
- Buthionine Sulfoximine promotes the reaction [Copper results in increased expression of NQO1 protein] (PMID 18752316)
- Buthionine Sulfoximine promotes the reaction [Lead results in increased expression of NQO1 mRNA] (PMID 18752316)
- Buthionine Sulfoximine promotes the reaction [Lead results in increased expression of NQO1 protein] (PMID 18752316)
- Buthionine Sulfoximine promotes the reaction [Mercury results in increased expression of NQO1 mRNA] (PMID 18752316)
- Buthionine Sulfoximine promotes the reaction [Mercury results in increased expression of NQO1 protein] (PMID 18752316)
- Buthionine Sulfoximine promotes the reaction [sodium arsenite results in increased expression of NQO1 mRNA] (PMID 16274885)
- [Tetrachlorodibenzodioxin co-treated with chromium trioxide co-treated with Buthionine Sulfoximine] results in increased expression of NQO1 mRNA (PMID 16274885)
- Acetylcysteine inhibits the reaction [Buthionine Sulfoximine results in increased phosphorylation of and results in increased activity of NTRK1 protein] (PMID 23472850)
- Buthionine Sulfoximine results in increased phosphorylation of and results in increased activity of NTRK1 protein (PMID 23472850)
- Buthionine Sulfoximine affects the reaction [OGG1 protein affects the expression of SOD2 mRNA] (PMID 32585298)
- OGG1 protein affects the susceptibility to Buthionine Sulfoximine (PMID 32585298)
- S-ethyl glutathione inhibits the reaction [Buthionine Sulfoximine results in increased expression of PPARG mRNA] (PMID 21520053)
- Buthionine Sulfoximine promotes the reaction [Cadmium Chloride results in increased degradation of and results in decreased expression of PTEN protein] (PMID 24449419)
- Buthionine Sulfoximine promotes the reaction [Cadmium results in increased degradation of and results in decreased expression of PTEN protein] (PMID 24449419)
- Buthionine Sulfoximine affects the reaction [Dextromethorphan affects the activity of RELA protein] (PMID 34740715)
- Buthionine Sulfoximine promotes the reaction [Sodium Selenite results in increased expression of RELA mRNA] (PMID 18449455)
- [Buthionine Sulfoximine co-treated with Lovastatin co-treated with Gemfibrozil] results in increased expression of S100A8 mRNA (PMID 30853469)
- [Phenytoin co-treated with Buthionine Sulfoximine] results in increased expression of S100A8 mRNA (PMID 23986454)
- [Pioglitazone co-treated with Buthionine Sulfoximine] results in increased expression of S100A8 mRNA (PMID 28263783)
- [Troglitazone co-treated with Buthionine Sulfoximine] results in increased expression of S100A8 mRNA (PMID 31294483)
- [Buthionine Sulfoximine co-treated with Lovastatin co-treated with Gemfibrozil] results in increased expression of S100A9 mRNA (PMID 30853469)
- [Phenytoin co-treated with Buthionine Sulfoximine] results in increased expression of S100A9 mRNA (PMID 23986454)
- [Pioglitazone co-treated with Buthionine Sulfoximine] results in increased expression of S100A9 mRNA (PMID 28263783)
- [Troglitazone co-treated with Buthionine Sulfoximine] results in increased expression of S100A9 mRNA (PMID 31294483)
- [zomepirac co-treated with Buthionine Sulfoximine co-treated with tri-o-cresyl phosphate] results in increased expression of S100A9 mRNA (PMID 29154782)
- Buthionine Sulfoximine promotes the reaction [Diclofenac results in increased secretion of SORD protein] (PMID 12763371)
- [Methimazole co-treated with Buthionine Sulfoximine] results in decreased expression of SOX4 mRNA (PMID 27421576)
- [Methimazole co-treated with Buthionine Sulfoximine] results in decreased expression of SOX4 protein (PMID 27421576)
- Buthionine Sulfoximine inhibits the reaction [Metformin inhibits the reaction [Hydrogen Peroxide results in increased cleavage of SREBF2 protein]] (PMID 29499335)
- Buthionine Sulfoximine promotes the reaction [Hydrogen Peroxide results in increased cleavage of SREBF2 protein] (PMID 29499335)
- [Troglitazone co-treated with Buthionine Sulfoximine] results in increased phosphorylation of STAT3 protein (PMID 31294483)
- [Phenytoin co-treated with Buthionine Sulfoximine] results in decreased expression of TBX21 mRNA (PMID 23986454)
- [Phenytoin co-treated with Buthionine Sulfoximine] results in increased expression of TLR2 mRNA (PMID 23986454)
- [Phenytoin co-treated with Buthionine Sulfoximine] results in decreased expression of TLR4 mRNA (PMID 23986454)
- [Phenytoin co-treated with Buthionine Sulfoximine] results in decreased expression of TLR9 mRNA (PMID 23986454)
- Buthionine Sulfoximine inhibits the reaction [manganese chloride promotes the reaction [Lipopolysaccharides results in increased expression of TNF protein]] (PMID 15601679)
- [Pioglitazone co-treated with Buthionine Sulfoximine] results in increased expression of TNF mRNA (PMID 28263783)
- 4-amylcinnamoylanthranilic acid inhibits the reaction [[Buthionine Sulfoximine co-treated with Adenosine Diphosphate Ribose] results in increased activity of TRPM2 protein] (PMID 33309544)
- [Buthionine Sulfoximine co-treated with Adenosine Diphosphate Ribose] results in increased activity of TRPM2 protein (PMID 33309544)
- Glutathione inhibits the reaction [[Buthionine Sulfoximine co-treated with Adenosine Diphosphate Ribose] results in increased activity of TRPM2 protein] (PMID 33309544)
- TXNRD1 gene mutant form results in increased susceptibility to Buthionine Sulfoximine (PMID 24853413)
- [Troglitazone co-treated with Buthionine Sulfoximine] results in increased expression of VCAM1 mRNA (PMID 31294483)
- [Buthionine Sulfoximine co-treated with Atorvastatin co-treated with Ciprofloxacin] results in increased expression of XIRP1 mRNA (PMID 29679711)

Effects on cell and tissue processes:
- Buthionine Sulfoximine results in increased adipose tissue development, in 3T3-L1 Cells (PMID 21520053)
- Resveratrol inhibits the reaction [Buthionine Sulfoximine results in increased adipose tissue development], in 3T3-L1 Cells (PMID 21520053)
- S-ethyl glutathione inhibits the reaction [Buthionine Sulfoximine results in increased adipose tissue development], in 3T3-L1 Cells (PMID 21520053)
- [zomepirac co-treated with Buthionine Sulfoximine co-treated with tri-o-cresyl phosphate] results in decreased adult locomotory behavior (PMID 29154782)
- [Methimazole co-treated with Buthionine Sulfoximine] results in increased alkaline phosphatase activity, in Serum (PMID 34788025)
- Buthionine Sulfoximine promotes the reaction [[Cholesterol co-treated with Sodium Cholate] results in decreased antioxidant activity], in Liver (PMID 37051633)
- S-ethyl glutathione inhibits the reaction [Buthionine Sulfoximine promotes the reaction [[Cholesterol co-treated with Sodium Cholate] results in decreased antioxidant activity]], in Liver (PMID 37051633)
- 4-amylcinnamoylanthranilic acid inhibits the reaction [Buthionine Sulfoximine results in increased apoptotic process], in Kidney Tubules, Collecting, Cell Line (PMID 33309544)
- Buthionine Sulfoximine promotes the reaction [decamethrin results in increased apoptotic process], in Thymocytes, Cells, Cultured (PMID 24217896)
- Buthionine Sulfoximine promotes the reaction [Simvastatin results in increased apoptotic process], in Colon, Cell Line, Tumor (PMID 20883752)
- Buthionine Sulfoximine results in increased apoptotic process, in Retina (PMID 17400377)
- Buthionine Sulfoximine results in increased apoptotic process, in Kidney Tubules, Collecting, Cell Line (PMID 33309544)
- Glutathione inhibits the reaction [Buthionine Sulfoximine results in increased apoptotic process], in Kidney Tubules, Collecting, Cell Line (PMID 33309544)
- [OGG1 protein affects the susceptibility to Buthionine Sulfoximine] which affects apoptotic process, in Embryo, Mammalian, Fibroblasts, Cells, Cultured (PMID 32585298)
- 2-aminoethyl diphenylborinate inhibits the reaction [Buthionine Sulfoximine results in increased cell death], in Kidney Tubules, Collecting, Cell Line (PMID 33309544)
- [Buthionine Sulfoximine co-treated with Silver Nitrate] results in increased cell death, in Lung, Macrophages, Cell Line (PMID 27624343)
- Buthionine Sulfoximine promotes the reaction [cupric oxide analog results in increased cell death], in Macrophages, Cell Line (PMID 23882024)
- Buthionine Sulfoximine results in increased cell death, in Kidney Tubules, Collecting, Cell Line (PMID 33309544)
- Glutathione inhibits the reaction [Buthionine Sulfoximine results in increased cell death], in Kidney Tubules, Collecting, Cell Line (PMID 33309544)
- Buthionine Sulfoximine inhibits the reaction [Docosahexaenoic Acids inhibits the reaction [Paraquat results in decreased cell population proliferation]], in Substantia Nigra, Cell Line (PMID 25545062)
- 2-aminoethyl diphenylborinate inhibits the reaction [Buthionine Sulfoximine promotes the reaction [Hydrogen Peroxide affects cellular calcium ion homeostasis]], in Kidney Tubules, Collecting, Cell Line (PMID 33309544)
- 3,4-dihydro-5-(4-(1-piperidinyl)butoxy)-1(2H)-isoquinolinone inhibits the reaction [Buthionine Sulfoximine promotes the reaction [Hydrogen Peroxide affects cellular calcium ion homeostasis]], in Kidney Tubules, Collecting, Cell Line (PMID 33309544)
- [Buthionine Sulfoximine co-treated with 3,4-dihydro-5-(4-(1-piperidinyl)butoxy)-1(2H)-isoquinolinone] affects cellular calcium ion homeostasis, in Kidney Tubules, Collecting, Cell Line (PMID 33309544)
- [Buthionine Sulfoximine co-treated with N-(oxo-5,6-dihydrophenanthridin-2-yl)-N,N-dimethylacetamide hydrochloride] affects cellular calcium ion homeostasis, in Kidney Tubules, Collecting, Cell Line (PMID 33309544)
- Buthionine Sulfoximine promotes the reaction [Hydrogen Peroxide affects cellular calcium ion homeostasis], in Kidney Tubules, Collecting, Cell Line (PMID 33309544)
- [Glutathione co-treated with 2-aminoethyl diphenylborinate] inhibits the reaction [Buthionine Sulfoximine promotes the reaction [Hydrogen Peroxide affects cellular calcium ion homeostasis]], in Kidney Tubules, Collecting, Cell Line (PMID 33309544)
- Glutathione inhibits the reaction [Buthionine Sulfoximine promotes the reaction [Hydrogen Peroxide affects cellular calcium ion homeostasis]], in Kidney Tubules, Collecting, Cell Line (PMID 33309544)
- N-(oxo-5,6-dihydrophenanthridin-2-yl)-N,N-dimethylacetamide hydrochloride inhibits the reaction [Buthionine Sulfoximine promotes the reaction [Hydrogen Peroxide affects cellular calcium ion homeostasis]], in Kidney Tubules, Collecting, Cell Line (PMID 33309544)
- 4-amylcinnamoylanthranilic acid inhibits the reaction [Buthionine Sulfoximine results in decreased cellular metabolic process], in Kidney Tubules, Collecting, Cell Line (PMID 33309544)
- Buthionine Sulfoximine results in decreased cellular metabolic process, in Kidney Tubules, Collecting, Cell Line (PMID 33309544)
- Glutathione inhibits the reaction [Buthionine Sulfoximine results in decreased cellular metabolic process], in Kidney Tubules, Collecting, Cell Line (PMID 33309544)
- [OGG1 protein affects the susceptibility to Buthionine Sulfoximine] which affects cellular metabolic process, in Embryo, Mammalian, Fibroblasts, Cells, Cultured (PMID 32585298)
- [OGG1 protein affects the susceptibility to Buthionine Sulfoximine] which affects cellular response to DNA damage stimulus, in Embryo, Mammalian, Fibroblasts, Cells, Cultured (PMID 32585298)
- Buthionine Sulfoximine affects cellular zinc ion homeostasis, in Kidney Tubules, Collecting, Cell Line (PMID 33309544)
- Glutathione inhibits the reaction [Buthionine Sulfoximine affects cellular zinc ion homeostasis], in Kidney Tubules, Collecting, Cell Line (PMID 33309544)
- N,N,N',N'-tetrakis(2-pyridylmethyl)ethylenediamine inhibits the reaction [Buthionine Sulfoximine affects cellular zinc ion homeostasis], in Kidney Tubules, Collecting, Cell Line (PMID 33309544)
- [Methimazole co-treated with Buthionine Sulfoximine] results in increased chemokine (C-C motif) ligand 11 production, in Liver (PMID 22407903)
- Buthionine Sulfoximine promotes the reaction [Tobacco Smoke Pollution results in increased endopeptidase activity], in Lung (PMID 26149495)
- [Buthionine Sulfoximine co-treated with 6-formylindolo(3,2-b)carbazole] results in decreased glutathione biosynthetic process, in Liver, Microsomes (PMID 29975444)
- Buthionine Sulfoximine inhibits the reaction [necrostatin-1 inhibits the reaction [Acetaminophen results in decreased glutathione biosynthetic process]], in Liver (PMID 24440347)
